SPMIP10 (Homo sapiens): relations recorded in Comparative Toxicogenomics Database

SPMIP10 is affected by (+)-catechin [PMID 24763279]; aristolochic acid A [PMID 33212167]; methylisothiazolinone [PMID 31629900]; methylmercury chloride [PMID 28001369].